A compound

Properties:
* Formula: C40H56O2
* Exact mass: 568.4280
* Mol weight: 568.87

Reactions:
* 1'-Hydroxy-gamma-carotene <=> this compound (R12752)
* this compound + S-Adenosyl-L-methionine <=> Thiothece-474 + S-Adenosyl-L-homocysteine (R12753, EC 2.1.1.210)

Pathways:
* Carotenoid biosynthesis (map00906)
* Metabolic pathways (map01100)
* Biosynthesis of secondary metabolites (map01110)

Modules:
* Okenone biosynthesis, bacteria, lycopene => okenone (M01043)

This compound is 1'-Hydroxy-1',2'-dihydro-beta,psi-caroten-4'-one.
KEGG compound C22346

Cross-references:
* PubChem: 497619706
